Pathway: thiamine diphosphate biosynthesis
Organism: Paraburkholderia phymatum (strain DSM 17167 / CIP 108236 / LMG 21445 / STM815) (Burkholderia phymatum)

Class: Cofactor biosynthesis

Member: Phosphomethylpyrimidine synthase, gene thiC (Bphy_1518), UniProt B2JJF7, EC 4.1.99.17
  5-amino-1-(5-phospho-beta-D-ribosyl)imidazole + S-adenosyl-L-methionine = 4-amino-2-methyl-5-(phosphooxymethyl)pyrimidine + CO + 5'-deoxyadenosine + formate + L-methionine + 3 H(+) [RHEA:24840]
  Cofactors: [4Fe-4S] cluster
  Evidence for the pathway: by sequence model
